A pathway curated in 5 organisms.

Members:
- Ligninase A (EC 1.11.1.14), 2 proteins: 1-(3,4-dimethoxyphenyl)-2-(2-methoxyphenoxy)propane-1,3-diol + H2O2 = 3,4-dimethoxybenzaldehyde + guaiacol + glycolaldehyde + H2O; 2 (3,4-dimethoxyphenyl)methanol + H2O2 = 2 (3,4-dimethoxyphenyl)methanol radical + 2 H2O
- Ligninase B (EC 1.11.1.14), 2 proteins: 1-(3,4-dimethoxyphenyl)-2-(2-methoxyphenoxy)propane-1,3-diol + H2O2 = 3,4-dimethoxybenzaldehyde + guaiacol + glycolaldehyde + H2O; 2 (3,4-dimethoxyphenyl)methanol + H2O2 = 2 (3,4-dimethoxyphenyl)methanol radical + 2 H2O
- Syringate O-demethylase (EC 2.1.1.-), 1 protein: syringate + (6S)-5,6,7,8-tetrahydrofolate = 3-O-methylgallate + (6S)-5-methyl-5,6,7,8-tetrahydrofolate
- 4-carboxy-2-hydroxymuconate-6-semialdehyde dehydrogenase (EC 1.1.1.312), 1 protein: 4-carboxy-2-hydroxymuconate semialdehyde hemiacetal + NADP(+) = 2-oxo-2H-pyran-4,6-dicarboxylate + NADPH + H(+)
- C alpha-dehydrogenase (EC 1.-.-.-), 1 protein
- 2-pyrone-4,6-dicarboxylate hydrolase (EC 3.1.1.57), 1 protein: 2-oxo-2H-pyran-4,6-dicarboxylate + H2O = (1E)-4-oxobut-1-ene-1,2,4-tricarboxylate + H(+)
- 2-keto-4-carboxy-3-hexenedioate hydratase (EC 4.2.1.-), 1 protein: (3Z)-2-oxo-4-carboxy-3-hexenedioate + H2O = (2S)-2-hydroxy-4-oxobutane-1,2,4-tricarboxylate
- 4-carboxy-4-hydroxy-2-oxoadipate aldolase (EC 4.1.3.17, 4.1.1.112), 1 protein: 4-hydroxy-4-methyl-2-oxoglutarate = 2 pyruvate; 2-hydroxy-4-oxobutane-1,2,4-tricarboxylate = oxaloacetate + pyruvate; oxaloacetate + H(+) = pyruvate + CO2
- Vanillate/3-O-methylgallate O-demethylase (EC 2.1.1.341), 1 protein: vanillate + (6S)-5,6,7,8-tetrahydrofolate = (6S)-5-methyl-5,6,7,8-tetrahydrofolate + 3,4-dihydroxybenzoate; 3-O-methylgallate + (6S)-5,6,7,8-tetrahydrofolate = 3,4,5-trihydroxybenzoate + (6S)-5-methyl-5,6,7,8-tetrahydrofolate
- Ligninase LG2 (EC 1.11.1.14), 1 protein: 1-(3,4-dimethoxyphenyl)-2-(2-methoxyphenoxy)propane-1,3-diol + H2O2 = 3,4-dimethoxybenzaldehyde + guaiacol + glycolaldehyde + H2O; 2 (3,4-dimethoxyphenyl)methanol + H2O2 = 2 (3,4-dimethoxyphenyl)methanol radical + 2 H2O
- Ligninase LG3 (EC 1.11.1.14), 1 protein: 1-(3,4-dimethoxyphenyl)-2-(2-methoxyphenoxy)propane-1,3-diol + H2O2 = 3,4-dimethoxybenzaldehyde + guaiacol + glycolaldehyde + H2O; 2 (3,4-dimethoxyphenyl)methanol + H2O2 = 2 (3,4-dimethoxyphenyl)methanol radical + 2 H2O
- Ligninase H2 (EC 1.11.1.14), 1 protein: 1-(3,4-dimethoxyphenyl)-2-(2-methoxyphenoxy)propane-1,3-diol + H2O2 = 3,4-dimethoxybenzaldehyde + guaiacol + glycolaldehyde + H2O; 2 (3,4-dimethoxyphenyl)methanol + H2O2 = 2 (3,4-dimethoxyphenyl)methanol radical + 2 H2O
- Ligninase LG5 (EC 1.11.1.14), 1 protein: 1-(3,4-dimethoxyphenyl)-2-(2-methoxyphenoxy)propane-1,3-diol + H2O2 = 3,4-dimethoxybenzaldehyde + guaiacol + glycolaldehyde + H2O; 2 (3,4-dimethoxyphenyl)methanol + H2O2 = 2 (3,4-dimethoxyphenyl)methanol radical + 2 H2O
- Ligninase LG6 (EC 1.11.1.14), 1 protein: 1-(3,4-dimethoxyphenyl)-2-(2-methoxyphenoxy)propane-1,3-diol + H2O2 = 3,4-dimethoxybenzaldehyde + guaiacol + glycolaldehyde + H2O; 2 (3,4-dimethoxyphenyl)methanol + H2O2 = 2 (3,4-dimethoxyphenyl)methanol radical + 2 H2O
- Ligninase H8 (EC 1.11.1.14), 1 protein: 1-(3,4-dimethoxyphenyl)-2-(2-methoxyphenoxy)propane-1,3-diol + H2O2 = 3,4-dimethoxybenzaldehyde + guaiacol + glycolaldehyde + H2O; 2 (3,4-dimethoxyphenyl)methanol + H2O2 = 2 (3,4-dimethoxyphenyl)methanol radical + 2 H2O
- Ligninase C (EC 1.11.1.14), 1 protein: 1-(3,4-dimethoxyphenyl)-2-(2-methoxyphenoxy)propane-1,3-diol + H2O2 = 3,4-dimethoxybenzaldehyde + guaiacol + glycolaldehyde + H2O; 2 (3,4-dimethoxyphenyl)methanol + H2O2 = 2 (3,4-dimethoxyphenyl)methanol radical + 2 H2O
- (4E)-oxalomesaconate Delta-isomerase (EC 5.3.3.-), 1 protein: (1E)-4-oxobut-1-ene-1,2,4-tricarboxylate = (3Z)-2-oxo-4-carboxy-3-hexenedioate
- Ligninase-3 (EC 1.11.1.14), 1 protein: 1-(3,4-dimethoxyphenyl)-2-(2-methoxyphenoxy)propane-1,3-diol + H2O2 = 3,4-dimethoxybenzaldehyde + guaiacol + glycolaldehyde + H2O; 2 (3,4-dimethoxyphenyl)methanol + H2O2 = 2 (3,4-dimethoxyphenyl)methanol radical + 2 H2O

Pathway: lignin degradation (secondary metabolite metabolism).
